Equation: (R)-glycerate + NADP(+) = 3-hydroxypyruvate + NADPH + H(+)
Participants:
- (R)-glycerate [D-glycerate]: CHEBI:16659; formula C3H5O4, charge -1; SMILES O=C([O-])[C@H](O)CO
- NADP(+) [NADP(3−)]: CHEBI:58349; formula C21H25N7O17P3, charge -3; SMILES NC(=O)c1ccc[n+]([C@@H]2O[C@H](COP(=O)([O-])OP(=O)([O-])OC[C@H]3O[C@@H](n4cnc5c(N)ncnc54)[C@H](OP(=O)([O-])[O-])[C@@H]3O)[C@@H](O)[C@H]2O)c1
- 3-hydroxypyruvate: CHEBI:17180; formula C3H3O4, charge -1; SMILES O=C([O-])C(=O)CO
- NADPH [NADPH(4−)]: CHEBI:57783; formula C21H26N7O17P3, charge -4; SMILES NC(=O)C1=CN([C@@H]2O[C@H](COP(=O)([O-])OP(=O)([O-])OC[C@H]3O[C@@H](n4cnc5c(N)ncnc54)[C@H](OP(=O)([O-])[O-])[C@@H]3O)[C@@H](O)[C@H]2O)C=CC1
- H(+) [hydron]: CHEBI:15378; formula H, charge 1; SMILES [H+]
Reaction SMILES (left to right): O=C([O-])[C@H](O)CO.NC(=O)C1=CC=C[N+]([C@@H]2O[C@H](COP(=O)([O-])OP(=O)([O-])OC[C@H]3O[C@@H](N4C=NC5=C4N=CN=C5N)[C@H](OP(=O)([O-])[O-])[C@@H]3O)[C@@H](O)[C@H]2O)=C1>>O=C([O-])C(=O)CO.NC(=O)C1=CN([C@@H]2O[C@H](COP(=O)([O-])OP(=O)([O-])OC[C@H]3O[C@@H](N4C=NC5=C4N=CN=C5N)[C@H](OP(=O)([O-])[O-])[C@@H]3O)[C@@H](O)[C@H]2O)C=CC1.[H+]
Status: approved, chemically balanced.

Enzymes curated in Swiss-Prot (119 proteins, 71 organisms):
- Arabidopsis thaliana (Mouse-ear cress): HPR2 (Q9CA90; experimental; PMID:18952776); HPR3 (Q9LE33; physiological direction right-to-left; curator inference; PMID:21205613)
- Escherichia coli (strain K12): ghrB (P37666; experimental; PMID:11237876); ghrA (P75913; experimental; PMID:11237876)
- Homo sapiens (Human): GRHPR (Q9UBQ7; experimental; PMID:10484776, PMID:10524214)
- Saccharomyces cerevisiae (strain ATCC 204508 / S288c) (Baker's yeast): GOR1 (P53839; physiological direction right-to-left; experimental; PMID:17173333)
- Thermotoga maritima (strain ATCC 43589 / DSM 3109 / JCM 10099 / NBRC 100826 / MSB8): TM_1401 (Q9X1C1; experimental; PMID:18156253)
- Vitis vinifera (Grape): 2KGR (A5CAL1; physiological direction right-to-left; experimental; PMID:31488549)
- Citrobacter koseri (strain ATCC BAA-895 / CDC 4225-83 / SGSC4696): ghrA (A8AI49; by sequence model); ghrB (A8ARD9; by sequence model)
- Cronobacter sakazakii (strain ATCC BAA-894) (Enterobacter sakazakii): ghrA (A7MFZ8; by sequence model); ghrB (A7MKR1; by sequence model)
- Enterobacter agglomerans (Erwinia herbicola) (Pantoea agglomerans): tkrA (P58000)
- Enterobacter sp. (strain 638): ghrB (A4W577; by sequence model); ghrA (A4W948; by sequence model)
- Erwinia tasmaniensis (strain DSM 17950 / CFBP 7177 / CIP 109463 / NCPPB 4357 / Et1/99): ghrB (B2VCD1; by sequence model)
- Escherichia coli (strain 55989 / EAEC): ghrB (B7L6W9; by sequence model); ghrA (B7LFE3; by sequence model)
- Escherichia coli (strain ATCC 8739 / DSM 1576 / NBRC 3972 / NCIMB 8545 / WDCM 00012 / Crooks): ghrA (B1IV68; by sequence model); ghrB (B1IZP1; by sequence model)
- Escherichia coli (strain K12 / DH10B): ghrB (B1X8G8; by sequence model); ghrA (B1X9E7; by sequence model)
- Escherichia coli (strain K12 / MC4100 / BW2952): ghrA (C4ZRX4; by sequence model); ghrB (C4ZXE2; by sequence model)
- Escherichia coli (strain SE11): ghrB (B6I3C3; by sequence model); ghrA (B6I9A9; by sequence model)
- Escherichia coli (strain SMS-3-5 / SECEC): ghrA (B1LIY1; by sequence model); ghrB (B1LJB3; by sequence model)
- Escherichia coli (strain UTI89 / UPEC): ghrB (Q1R543; by sequence model); ghrA (Q1RDC8; by sequence model)
- Escherichia coli O127:H6 (strain E2348/69 / EPEC): ghrB (B7ULB4; by sequence model); ghrA (B7UP47; by sequence model)
- Escherichia coli O139:H28 (strain E24377A / ETEC): ghrB (A7ZTA0; by sequence model)
- Escherichia coli O157:H7: tkrA (P58220); ghrA (Q8X9K1; by sequence model)
- Escherichia coli O157:H7 (strain EC4115 / EHEC): ghrB (B5YVK6; by sequence model); ghrA (B5YVQ3; by sequence model)
- Escherichia coli O17:K52:H18 (strain UMN026 / ExPEC): ghrA (B7N3I0; by sequence model); ghrB (B7NEK6; by sequence model)
- Escherichia coli O1:K1 / APEC: ghrA (A1A9T1; by sequence model); ghrB (A1AH96; by sequence model)
- Escherichia coli O45:K1 (strain S88 / ExPEC): ghrB (B7MER0; by sequence model); ghrA (B7MIH3; by sequence model)
- Escherichia coli O6:H1 (strain CFT073 / ATCC 700928 / UPEC): ghrB (Q8FCF1; by sequence model); ghrA (Q8FIT1; by sequence model)
- Escherichia coli O6:K15:H31 (strain 536 / UPEC): ghrB (Q0TBP9; by sequence model); ghrA (Q0TJ41; by sequence model)
- Escherichia coli O7:K1 (strain IAI39 / ExPEC): ghrA (B7NLA1; by sequence model); ghrB (B7NP49; by sequence model)
- Escherichia coli O8 (strain IAI1): ghrB (B7M3H6; by sequence model); ghrA (B7M907; by sequence model)
- Escherichia coli O81 (strain ED1a): ghrA (B7MTG4; by sequence model); ghrB (B7N1K7; by sequence model)
- Escherichia coli O9:H4 (strain HS): ghrA (A7ZYY6; by sequence model); ghrB (A8A609; by sequence model)
- Escherichia fergusonii (strain ATCC 35469 / DSM 13698 / CCUG 18766 / IAM 14443 / JCM 21226 / LMG 7866 / NBRC 102419 / NCTC 12128 / CDC 0568-73): ghrA (B7LTA2; by sequence model); ghrB (B7LTG7; by sequence model)
- Gillisella vitis (Agrobacterium vitis): ttuD (P70788); ttuD (Q44472)
- Klebsiella pneumoniae subsp. pneumoniae (strain ATCC 700721 / MGH 78578): ghrA (A6T7B8; by sequence model); ghrB (A6TFG7; by sequence model)
- Klebsiella variicola (strain 342) (Klebsiella pneumoniae): ghrB (B5XMZ4; by sequence model); ghrA (B5XXL3; by sequence model)
- Mus musculus (Mouse): Grhpr (Q91Z53)
- Pectobacterium atrosepticum (strain SCRI 1043 / ATCC BAA-672) (Erwinia carotovora subsp. atroseptica): ghrB (Q6DB24; by sequence model)
- Pectobacterium carotovorum subsp. carotovorum (strain PC1): ghrB (C6DJ88; by sequence model)
- Photorhabdus laumondii subsp. laumondii (strain DSM 15139 / CIP 105565 / TT01) (Photorhabdus luminescens subsp. laumondii): ghrA (Q7N571; by sequence model)
- Salmonella agona (strain SL483): ghrB (B5EX58; by sequence model); ghrA (B5F974; by sequence model)
- Salmonella arizonae (strain ATCC BAA-731 / CDC346-86 / RSK2980): ghrA (A9MH27; by sequence model)
- Salmonella choleraesuis (strain SC-B67): ghrB (Q57IH8; by sequence model); ghrA (Q57QM2; by sequence model)
- Salmonella dublin (strain CT_02021853): ghrA (B5FL30; by sequence model); ghrB (B5FLC2; by sequence model)
- Salmonella enteritidis PT4 (strain P125109): ghrA (B5QY30; by sequence model); ghrB (B5R4N3; by sequence model)
- Salmonella gallinarum (strain 287/91 / NCTC 13346): ghrA (B5RBG3; by sequence model); ghrB (B5RGN1; by sequence model)
- Salmonella heidelberg (strain SL476): ghrB (B4T938; by sequence model); ghrA (B4TEQ6; by sequence model)
- Salmonella newport (strain SL254): ghrB (B4SWJ5; by sequence model); ghrA (B4T2W6; by sequence model)
- Salmonella paratyphi A (strain AKU_12601): ghrA (B5BBF3; by sequence model); ghrB (B5BHT3; by sequence model)
- Salmonella paratyphi A (strain ATCC 9150 / SARB42): ghrA (Q5PGZ3; by sequence model); ghrB (Q5PLL9; by sequence model)
- Salmonella paratyphi B (strain ATCC BAA-1250 / SPB7): ghrB (A9MUT4; by sequence model); ghrA (A9N5T3; by sequence model)
- Salmonella paratyphi C (strain RKS4594): ghrB (C0Q1A7; by sequence model); ghrA (C0Q872; by sequence model)
- Salmonella schwarzengrund (strain CVM19633): ghrA (B4TSP5; by sequence model); ghrB (B4TZ41; by sequence model)
- Salmonella typhi: ghrB (Q8Z2A8; by sequence model); ghrA (Q8Z7M6; by sequence model)
- Salmonella typhimurium (strain LT2 / SGSC1412 / ATCC 700720): ghrB (Q8ZLA1; by sequence model); ghrA (Q8ZQ30; by sequence model)
- Serratia proteamaculans (strain 568): ghrB (A8G7S7; by sequence model); ghrA (A8GD46; by sequence model)
- Shigella boydii serotype 18 (strain CDC 3083-94 / BS512): ghrA (B2TTN6; by sequence model); ghrB (B2U573; by sequence model)
- Shigella boydii serotype 4 (strain Sb227): ghrB (Q31V71; by sequence model); ghrA (Q31Z89; by sequence model)
- Shigella dysenteriae serotype 1 (strain Sd197): ghrB (Q328L4; by sequence model); ghrA (Q32HN5; by sequence model)
- Shigella flexneri: ghrB (Q83PR3; by sequence model)
- Shigella flexneri serotype 5b (strain 8401): ghrB (Q0SZE5; by sequence model)
- Shigella sonnei (strain Ss046): ghrB (Q3YVT5; by sequence model); ghrA (Q3Z393; by sequence model)
- Yersinia enterocolitica serotype O:8 / biotype 1B (strain NCTC 13174 / 8081): ghrA (A1JRR3; by sequence model); ghrB (A1JT62; by sequence model)
- Yersinia pestis: ghrB (Q0W9V5; by sequence model)
- Yersinia pestis (strain Pestoides F): ghrB (A4TGN1; by sequence model)
- Yersinia pestis bv. Antiqua (strain Angola): ghrB (A9R4G6; by sequence model)
- Yersinia pestis bv. Antiqua (strain Antiqua): ghrB (Q1C3K4; by sequence model)
- Yersinia pestis bv. Antiqua (strain Nepal516): ghrB (Q1CD80; by sequence model)
- Yersinia pseudotuberculosis serotype I (strain IP32953): ghrB (Q663W4; by sequence model)
- Yersinia pseudotuberculosis serotype IB (strain PB1/+): ghrB (B2K7F1; by sequence model)
- Yersinia pseudotuberculosis serotype O:1b (strain IP 31758): ghrB (A7FPA2; by sequence model)
- Yersinia pseudotuberculosis serotype O:3 (strain YPIII): ghrB (B1JH01; by sequence model)

Literature: PMID:11237876, PMID:31488549, PMID:3281657, PMID:4385077, PMID:16667010

Enzyme classification: EC 1.1.1.81, hydroxypyruvate reductase
Gene Ontology function: GO:0120509 hydroxypyruvate reductase (NADPH) activity
Cross-references: EcoCyc RXN0-300; MetaCyc RXN0-300; KEGG R01392
Rhea entry RHEA:18657.
